Cd33 (MGI:MGI:99440)
Organism: Mus musculus
Type: Gene Ontology causal activity model

Other statements:
- Cd33 (located in external side of plasma membrane) [sequence orthology: PMID 20660734]